PNRC2 (Homo sapiens): relations recorded in Comparative Toxicogenomics Database
Gene-to-gene relations here were derived automatically, often by joining two papers through a shared chemical. They need not mean that one gene acts on the other.

PNRC2 has its expression controlled by INS [PMID 28628672]; PPARA [PMID 19710929].
PNRC2 has its state changed by ADIPOQ [PMID 19081562, 23665804]; AKR1C3 [PMID 19010312, 20036328, 23665804]; BMP15 [PMID 22366471, 23665804]; BMP2 [PMID 23313114, 23665804]; CGA [PMID 19501113, 20378682, 22451503, 23665804]; CGB3 [PMID 8263139, 18191855, 19368227, 20130263, 22429990, 22461451 and 2 more]; CGB5 [PMID 8263139, 18191855, 19368227, 20130263, 22429990, 22461451 and 2 more]; CGB8 [PMID 8263139, 18191855, 19368227, 20130263, 22429990, 22461451 and 2 more]; COMT [PMID 15288375, 23665804]; CYP19A1 [PMID 9435150, 16024248, 16030167, 16054388, 16569475, 21259292 and 4 more]; CYP1A1 [PMID 23665804, 31374317]; CYP2C19 [PMID 9714305, 23665804]; ESR1 [PMID 16061840, 23665804]; ESRRA [PMID 20351196, 23665804]; FGF8 [PMID 23665804]; FGF9 [PMID 22798350, 23665804]; FSHB [PMID 8263139, 17028438, 18535249, 19081562, 19501113, 22067323 and 12 more]; GDF9 [PMID 22366471, 23665804]; HSD17B1 [PMID 16054388, 18855374, 23665804]; HSD17B12 [PMID 16166196, 17280614, 17641292, 23665804]; HSD17B2 [PMID 16054388, 23665804]; HSD17B4 [PMID 16054388, 23665804]; HSD17B7 [PMID 16054388, 23665804]; IGF1 [PMID 17656051, 19081562, 21239528, 21315524, 22798350, 23152920 and 2 more]; IGF2 [PMID 23665804, 24055520].
PNRC2 has its state changed by LHB [PMID 8263139, 19394185, 23433069, 23665804]; NAMPT [PMID 23315983, 23665804]; PRL [PMID 2943108, 12650681, 23665804]; SULT1E1 [PMID 23665804]; TGFB1 [PMID 18635743, 23665804]; TNF [PMID 16030167, 23665804].
PNRC2 is affected by 17beta-estradiol [PMID 21453500, 23665804]; 2,3,7,8-tetrachlorodibenzodioxine [PMID 20106945, 21632981, 33387578]; 3-isobutyl-1-methyl-7H-xanthine [PMID 28628672]; CGP 52608 [PMID 28238834]; N(alpha)-methyl-L-tryptophan [PMID 31054353]; Resveratrol [PMID 23557933]; acetaldehyde [PMID 23416264]; aflatoxin B1 [PMID 27153756]; alpha phellandrene [PMID 25075043]; aristolochic acid A [PMID 33212167]; benzo[a]pyrene [PMID 27901495]; bisphenol A [PMID 21786754, 30903817, 31601247]; bisphenol F [PMID 28628672]; copper(II) sulfate [PMID 19549813]; cyclosporin A [PMID 25562108]; cyproterone acetate [PMID 28751236]; dexamethasone [PMID 28628672]; dicrotophos [PMID 28302478]; doxorubicin [PMID 29803840]; indometacin [PMID 28628672]; leflunomide [PMID 28988120]; methotrexate [PMID 24449571]; phenobarbital [PMID 19159669]; pirinixic acid [PMID 19710929]; progesterone [PMID 21453500].
PNRC2 is affected by valproic acid [PMID 21427059, 23179753]; zoledronic acid [PMID 20977926].
PNRC2 is in a complex with AR; ESR1; RORA.